Pathway figure: Global gene expression analysis reveals pathway differences between teratogenic and non-teratogenic exposure concentrations of bisphenol A and 17Beta-estradiol in embryonic zebrafish
Paper: Global gene expression analysis reveals pathway differences between teratogenic and non-teratogenic exposure concentrations of bisphenol A and 17β-estradiol in embryonic zebrafish. Katerine S. Saili, et al. Reprod Toxicol. ;38:89-101. PMC3690774, F5
Automatic matches of the figure's words to Homo sapiens gene names (unchecked): ATOH1, SMO, TRPV1, AR, IFT172, MAP1B, PROC

Caption: IPA-generated network shows 0.1 μM E2 expression values overlaying the putative CREB-mediated regulatory network comprising genes important in prothrombin activation (right) or nervous system development and function impacted by 0.1 μM BPA exposure (see ). Solid lines represent direct interactions; dotted lines represent indirect interactions. Arrows are IPA-generated and do not necessarily indicate activation. Green molecules: lowered expression compared to controls, red molecules: elevated expression compared to controls, grey molecules: expression did not change upon E2 exposure, white molecule: not included on the microarray. Asterisk after a symbol depicts duplicate identifiers for the same gene.
